Regulon: T-box(Met) regulon
Species: Lactococcus lactis subsp. lactis Il1403
Database: RegPrecise 3
Biological process: Amino acid metabolism
Effector: Met-tRNA
Regulator family: RF00230
Regulog: T-box(Met) - Streptococcaceae
Regulator type: RNA regulatory element
Size: 9 genes in 1 operons
Method: comparative genomics reconstruction; positions are relative to the first gene's start codon

Regulated operons:
- metQ-metQ-metQ-metQ-metN-metP-mtsA-mtsB-mtsC. Element: TAAAAGCGGTCGAGT... at -410 (score 75.6). Genes: metQ (L117444): Methionine ABC transporter substrate-binding protein; metQ (L118475): Methionine ABC transporter substrate-binding protein; metQ (L119452): Methionine ABC transporter substrate-binding protein; metQ (L120334): Methionine ABC transporter substrate-binding protein; metN (L121289): Methionine ABC transporter ATP-binding protein; metP (L122401): Methionine ABC transporter permease protein; mtsA (L123147): Substrate-specific component MtsA of methionine-regulated ECF transporter; mtsB (L123777): Duplicated ATPase component MtsB of energizing module of methionine-regulated ECF transporter; mtsC (L125503): Transmembrane component MtsC of energizing module of methionine-regulated ECF transporter.
